Pathway figure: Interleukin (IL)-13 and IL-4 signaling pathway
Paper: Tissue remodeling in eosinophilic esophagitis. Edaire Cheng, et al. Am J Physiol Gastrointest Liver Physiol. 2012 Dec 1;303(11):G1175-G1187. PMC3532456, F3
Candidate Homo sapiens genes, from OCR of the figure and alias matching: TYK2, JAK2, JAK1, JAK3, STAT3, IL13RA2, IL13RA1

Caption: Interleukin (IL)-13 and IL-4 signaling pathway. When the receptor subunits IL-4Rα and IL-13Rα1 bind to their respective ligands, heterodimerization occurs (IL-4Rα-IL-13Rα1 or IL-4Rα-γC), which enhances Janus kinase (JAK) activity. Subsequently, signaling molecules such as signal transducer and activator of transcription (STAT)6, STAT3, and insulin receptor substrate (IRS) are phosphorylated and activated. STAT6 and STAT3 are transcription factors that can initiate transcription of target genes including eotaxin-3 and, potentially, periostin. IRS can initiate other pathways such as PI3K/Akt and Ras/mitogen-activated protein kinase (MAPK), which can regulate survival and proliferation. The function of IL-13Rα2 is unclear but may operate as a decoy or inhibitor. *Protein has been linked to EoE.
